Regulon: HrcA regulon
Species: Clostridium tetani E88
Database: RegPrecise 3
Biological process: Heat shock response
Effector: Heat shock
Regulator family: HrcA
Regulator locus tag: CTC02033
Regulog: HrcA - Clostridia-1
Regulator type: Transcription factor
Regulation mode: repressor
Size: 5 genes in 2 operons
Method: comparative genomics reconstruction; positions are relative to the first gene's start codon

Regulated operons:
- hrcA-grpE-dnaK-dnaJ. Site: TTAGCACTCAACAAGAGTGAGTGCTAA at -20 (score 7.7). Genes: hrcA (CTC02033): Heat-inducible transcription repressor HrcA; grpE (CTC02032): Heat shock protein GrpE; dnaK (CTC02031): Chaperone protein DnaK; dnaJ (CTC02030): Chaperone protein DnaJ.
- htpG. Site: TTAGCACTCAGCAAATTGGAGTGCTAA at -71 (score 6.9). Genes: htpG (CTC01489): Chaperone protein HtpG.
